Pathway figure: EGCG Alleviates Oxidative Stress and Inhibits Aflatoxin B1 Biosynthesis via MAPK Signaling Pathway
Paper: EGCG Alleviates Oxidative Stress and Inhibits Aflatoxin B1 Biosynthesis via MAPK Signaling Pathway. Dan Xu, et al. Toxins (Basel). 2021 Oct;13(10):693. PMC8539566, F7

Caption: Hypothetical mechanism of EGCG inhibition of AFB1 biosynthesis in A. flavus. EGCG perturbed MAPK signaling pathway by decreasing the level of intracellular ROS. Simultaneously, the decrease of phosphorylated SakA level might reduce the tolerance to oxidative stress, leading to the activation of bZIP transcription factor AtfA in the stress signaling pathway. The decreased expression of genes in AFB1 cluster might then be the most down-stream response to the modulation by bZIP transcription factor.
